Organism: Vibrionales
Source: RegPrecise 3
Regulator type: Transcription factor
Regulation mode: activator (repressor)
Genomes: Vibrio vulnificus CMCP6 (5 genes); Vibrio parahaemolyticus RIMD 2210633 (5 genes); Vibrio cholerae O1 biovar eltor str. N16961 (2 genes); Photobacterium profundum SS9 (2 genes); Vibrio angustum S14 (3 genes); Vibrio shilonii AK1 (3 genes); Vibrio splendidus LGP32 (1 genes); Vibrio harveyi ATCC BAA-1116 (4 genes)
Most common sites: ACCTCAAGTTAACTTGAGGA, AGCTCAACTTAACTTGAGGT, ACCTCAAGTTAAGTTGAGCT, ACCTCAATTTAACTTGAGGT, ACCTCAAGTAAACTTGAGGT, ACCTCAAGTTTACTTGAGGT

Regulated gene orthologs, most conserved first:
- soxR (Redox-sensitive transcriptional activator, MerR family): 6 of 8 genomes (VV20936, VPA0335, VCA0084, PBPRB1505, VSAK1_19649, VIBHAR_06555)
- PF00903 (Glyoxalase/bleomycin resistance protein/dioxygenase): 6 of 8 genomes (VV20607, VPA0391, VAS14_15449, VSAK1_17857, VS_II1117, VIBHAR_04755)
- PF07690 (Permease of the major facilitator superfamily): 5 of 8 genomes (VV20937, VPA0333, VCA0085, PBPRB1506, VSAK1_19654)
- wrbA (Multimeric flavodoxin): 4 of 8 genomes (VV21129, VPA1738, VAS14_10824, VIBHAR_07059)
- nhoA (N-hydroxyarylamine O-acetyltransferase (EC 2.3.1.118)): 2 of 8 genomes (VAS14_11599, VIBHAR_06924)

Regulog: SoxR - Vibrionales
Biological process: Superoxide stress response
Effector: Paraquat
Regulator family: MerR
